Relations of Homo sapiens TRRAP in Comparative Toxicogenomics Database, through Pathway Commons
Gene-to-gene relations here were derived automatically, often by joining two papers through a shared chemical. They need not mean that one gene acts on the other.

TRRAP has its state changed by ADIPOQ [PMID 19081562, 23665804, 32088792]; AKR1C3 [PMID 19010312, 20036328, 23665804, 32088792]; AQP7 [PMID 11972053, 32406909]; AQP9 [PMID 11972053, 19341753, 32406909]; AS3MT [PMID 28537708, 32406909]; BMP15 [PMID 22366471, 23665804, 32088792]; BMP2 [PMID 23313114, 23665804, 32088792]; CGA [PMID 19501113, 20378682, 22451503, 23665804, 32088792]; CGB3 [PMID 8263139, 18191855, 19368227, 20130263, 22429990, 22461451 and 3 more]; CGB5 [PMID 8263139, 18191855, 19368227, 20130263, 22429990, 22461451 and 3 more]; CGB8 [PMID 8263139, 18191855, 19368227, 20130263, 22429990, 22461451 and 3 more]; COMT [PMID 15288375, 23665804, 32088792]; CTSL [PMID 23968587, 32406909]; CYP19A1 [PMID 9435150, 16024248, 16030167, 16054388, 16569475, 21259292 and 5 more]; CYP1A1 [PMID 23665804, 31374317, 32088792]; CYP2C19 [PMID 9714305, 23665804, 32088792]; ESR1 [PMID 16061840, 23665804, 32088792]; ESRRA [PMID 20351196, 23665804, 32088792]; FGF8 [PMID 23665804, 32088792]; FGF9 [PMID 22798350, 23665804, 32088792]; FSHB [PMID 8263139, 17028438, 18535249, 19081562, 19501113, 22067323 and 13 more]; GDF9 [PMID 22366471, 23665804, 32088792]; GSTO1 [PMID 16930657, 32406909]; HSD17B1 [PMID 16054388, 18855374, 23665804, 32088792]; HSD17B12 [PMID 16166196, 17280614, 17641292, 23665804, 32088792].
TRRAP has its state changed by HSD17B2 [PMID 16054388, 23665804, 32088792]; HSD17B4 [PMID 16054388, 23665804, 32088792]; HSD17B7 [PMID 16054388, 23665804, 32088792]; IGF1 [PMID 17656051, 19081562, 21239528, 21315524, 22798350, 23152920 and 3 more]; IGF2 [PMID 23665804, 24055520, 32088792]; LHB [PMID 8263139, 19394185, 23433069, 23665804, 32088792]; NAMPT [PMID 23315983, 23665804, 32088792]; PNP [PMID 12928150, 19248796, 32406909]; PRL [PMID 2943108, 12650681, 23665804, 32088792]; SLCO1B1 [PMID 16479312, 32406909]; SULT1E1 [PMID 23665804, 32088792]; TGFB1 [PMID 18635743, 23665804, 32088792]; TNF [PMID 16030167, 23665804, 32088792].
TRRAP is affected by 17beta-estradiol [PMID 23665804, 32088792]; 17beta-hydroxy-17-methylestra-4,9,11-trien-3-one [PMID 28751236]; 2-methylcholine [PMID 21179406]; 4,4'-sulfonyldiphenol [PMID 31601247]; Arsenic [PMID 25304211]; Arsenic Trioxide [PMID 15894607]; CGP 52608 [PMID 28238834]; FR900359 [PMID 37730182]; Selenium [PMID 19244175]; acrolein [PMID 32699268]; all-trans-retinoic acid [PMID 15498508, 15894607, 33167477]; alpha-pinene [PMID 32699268]; arsenite(3-) [PMID 32406909]; benzo[a]pyrene [PMID 20106945, 20504355, 21632981, 27901495]; benzo[a]pyrene diol epoxide I [PMID 19150397, 20018196]; bisphenol A [PMID 28751236, 29389661, 31601247, 33376534]; bortezomib [PMID 20977926]; caffeine [PMID 35688186]; cisplatin [PMID 19561079, 27594783]; coumarin [PMID 35688186]; diazinon [PMID 22964155]; dicrotophos [PMID 28302478]; fulvestrant [PMID 31601247]; hydrogen peroxide [PMID 21179406]; ivermectin [PMID 32959892].
TRRAP is affected by menadione [PMID 20044591]; microcystin-LR [PMID 29518473]; nickel subsulfide [PMID 12760830]; ochratoxin A [PMID 19287073]; ozone [PMID 32699268]; paracetamol [PMID 21420995]; potassium dichromate [PMID 23718831]; quercetin [PMID 21632981]; ribonucleotide; sodium dichromate [PMID 12760830]; sunitinib [PMID 31533062]; tamibarotene [PMID 15498508]; tamoxifen [PMID 23665804]; tert-butyl hydroperoxide [PMID 15336504]; valproic acid [PMID 29154799]; volatile organic compound [PMID 32699268].
TRRAP is in a complex with AR; ESR1 [PMID 11931763]; G3BP1; RORA.